# compound 5e [PMID: 28580438]
Type: synthetic organic

Targets:
1. fms related receptor tyrosine kinase 3 [FLT3] (inhibitor, inhibition, selective; pKd 8.4; human; PMID 28580438)
2. Janus kinase 1 [JAK1] (inhibitor, inhibition; pKd 7.6; human; PMID 28580438)
3. platelet derived growth factor receptor beta [PDGFRB] (inhibitor, inhibition; pKd 7.6; human; PMID 28580438)